Pathway: L-histidine biosynthesis
Organism: Paracoccus denitrificans (strain Pd 1222)

Class: Amino-acid biosynthesis

Sub-pathway: L-histidine from 5-phospho-alpha-D-ribose 1-diphosphate
Step 2 of 9: Phosphoribosyl-ATP pyrophosphatase, gene hisE (Pden_1888), UniProt A1B389, EC 3.6.1.31
  1-(5-phospho-beta-D-ribosyl)-ATP + H2O = 1-(5-phospho-beta-D-ribosyl)-5'-AMP + diphosphate + H(+) [RHEA:22828]
  Location: Cytoplasm
  Evidence for the pathway: by sequence model
Step 3 of 9: Phosphoribosyl-AMP cyclohydrolase, gene hisI (Pden_4080), UniProt A1B9F2, EC 3.5.4.19
  1-(5-phospho-beta-D-ribosyl)-5'-AMP + H2O = 1-(5-phospho-beta-D-ribosyl)-5-[(5-phospho-beta-D-ribosylamino)methylideneamino]imidazole-4-carboxamide [RHEA:20049]
  Cofactors: Mg(2+), Zn(2+)
  Location: Cytoplasm
  Evidence for the pathway: by sequence model
Step 4 of 9: 1-(5-phosphoribosyl)-5-[(5-phosphoribosylamino)methylideneamino] imidazole-4-carboxamide isomerase, gene hisA (Pden_1886), UniProt A1B387, EC 5.3.1.16
  1-(5-phospho-beta-D-ribosyl)-5-[(5-phospho-beta-D-ribosylamino)methylideneamino]imidazole-4-carboxamide = 5-[(5-phospho-1-deoxy-D-ribulos-1-ylimino)methylamino]-1-(5-phospho-beta-D-ribosyl)imidazole-4-carboxamide [RHEA:15469]
  Location: Cytoplasm
  Evidence for the pathway: by sequence model
Step 5 of 9: Imidazole glycerol phosphate synthase subunit HisF, gene hisF (Pden_1887), UniProt A1B388, EC 4.3.2.10
  5-[(5-phospho-1-deoxy-D-ribulos-1-ylimino)methylamino]-1-(5-phospho-beta-D-ribosyl)imidazole-4-carboxamide + L-glutamine = D-erythro-1-(imidazol-4-yl)glycerol 3-phosphate + 5-amino-1-(5-phospho-beta-D-ribosyl)imidazole-4-carboxamide + L-glutamate + H(+) [RHEA:24793]
  Location: Cytoplasm
  Evidence for the pathway: by sequence model
Step 6 of 9: Imidazoleglycerol-phosphate dehydratase, gene hisB (Pden_1883), UniProt A1B384, EC 4.2.1.19
  D-erythro-1-(imidazol-4-yl)glycerol 3-phosphate = 3-(imidazol-4-yl)-2-oxopropyl phosphate + H2O [RHEA:11040]
  Location: Cytoplasm
  Evidence for the pathway: by sequence model
Step 7 of 9: Histidinol-phosphate aminotransferase, gene hisC (Pden_1409), UniProt Q51687, EC 2.6.1.9
  L-histidinol phosphate + 2-oxoglutarate = 3-(imidazol-4-yl)-2-oxopropyl phosphate + L-glutamate [RHEA:23744]
  Cofactors: pyridoxal 5'-phosphate
  Evidence for the pathway: by sequence model
